EC 6.3.2.5: phosphopantothenate-cysteine ligase (CTP) (BRENDA)
Reaction: CTP + (R)-4'-phosphopantothenate + L-cysteine = CMP + diphosphate + N-[(R)-4'-phosphopantothenoyl]-L-cysteine
Class: Ligases > Forming carbon-nitrogen bonds > Acid—amino-acid ligases (peptide synthases)
Synonyms: 4’-phosphopantothenoylcysteine synthetase, CoaB, CoaBC, coupling enzyme, Dfp, pantothenate 4´-phosphate:L-cysteine ligase, phosphopantothenate-cysteine ligase, phosphopantothenoyl-cysteine ligase, phosphopantothenoylcysteine synthetase, PPC synthase, PPC synthetase, PPC-S, PPCS, synthetase, phosphopantothenoylcysteine
BRENDA pathways: coenzyme A metabolism
KEGG pathways: Pantothenate and CoA biosynthesis
MetaCyc pathways: coenzyme A biosynthesis I (bacteria); coenzyme A biosynthesis III (archaea)

Protein in Escherichia coli: studied in [Brown 1959, Kupke 2004, Strauss 2001, Kupke 2002]; coaBC (P0ABQ0) [Stanitzek 2004]; single gene coaBC encoding a bifunctional protein catalyzing two consecutive steps in the CoA pathway converting 4-phosphopantothenate to 4-phosphopantetheine [Balibar 2011]
Reaction and mechanism in Escherichia coli: CTP + (R)-4'-phosphopantothenate + L-cysteine = CMP + diphosphate + N-[(R)-4'-phosphopantothenoyl]-L-cysteine (mechanism) [Kupke 2004, Kupke 2002]
Natural substrates and products in Escherichia coli: CMP + diphosphate + N-[(R)-4'-phosphopantothenoyl]-L-cysteine <=> CTP + (R)-4'-phosphopantothenate + L-cysteine [Strauss 2001]; CTP + (R)-4'-phosphopantothenate + L-cysteine <=> CMP + diphosphate + N-[(R)-4'-phosphopantothenoyl]-L-cysteine [Strauss 2001]
Substrates and products in Escherichia coli: CTP + (R)-4'-phosphopantothenate + L-Cys -> (R)-4'-phosphopantothenoyl-L-cysteine + CDP + phosphate (CTP specifically required) [Brown 1959]; CTP + (R)-4'-phosphopantothenate + L-Cys <=> (R)-4'-phosphopantothenoyl-L-cysteine + CDP + phosphate (CTP specifically required) [Strauss 2001]; ATP, GTP, and UTP cannot substitute for CTP [Strauss 2001]
Cofactors in Escherichia coli: CTP [Strauss 2001]; FMN [Strauss 2001]
KM in Escherichia coli: 0.24 mM for cysteine (pH 7.6) [Strauss 2001]; 0.24 mM for L-cysteine (at pH 7.6 and 25°C) [Strauss 2001]; 0.29 mM for CTP (pH 7.6) [Strauss 2001]; 0.29 mM for 4'-phosphopantothenate (pH 7.6) [Strauss 2001]; 0.29 mM for CTP (at pH 7.6 and 25°C) [Strauss 2001]; 0.29 mM for (R)-4'-phosphopantothenate (at pH 7.6 and 25°C) [Strauss 2001]; 0.78 mM for (R)-4'-phosphopantothenoyl-L-cysteine (pH 7.6) [Strauss 2001]; 0.78 mM for N-[(R)-4'-phosphopantothenoyl]-L-cysteine (at pH 7.6 and 25°C) [Strauss 2001]
kcat in Escherichia coli: 0.83 s-1 for N-[(R)-4'-phosphopantothenoyl]-L-cysteine (at pH 7.6 and 25°C) [Strauss 2001]; 0.88 s-1 for (R)-4'-phosphopantothenate (at pH 7.6 and 25°C) [Strauss 2001]
Specific activity in Escherichia coli: 0.371 µmol/min/mg (after 1280fold purification, at pH 7.6 and 25°C) [Strauss 2001]
Function in Escherichia coli: physiological function (gene coaBC is essential, but Escherichia coli can effectively metabolize pantethine to bypass the requirement for coaBC) [Balibar 2011]
Variants in Escherichia coli: A275T (temperature sensitive mutant dfp-1) [Kupke 2004]; N210H (used for isolation of reaction intermediate) [Kupke 2004]; N210K (used for isolation of reaction intermediate) [Kupke 2004]; A275V (unable to form dimers) [Kupke 2002]; D203N (unable to form dimers) [Kupke 2002]; K289Q (complete loss of enzymic activity) [Kupke 2002]; N210D (complete loss of enzymic activity, but intermediate 4-phosphopanthotenoyl-CMP is formed) [Kupke 2002]; T194V (unable to form dimers) [Kupke 2002]; T198V (unable to form dimers) [Kupke 2002]
Subunits in Escherichia coli: x * 45000, SDS-PAGE [Strauss 2001]; x * 45471, ESI/FTMS [Strauss 2001]; enzyme is part of the Dfp flavoprotein [Strauss 2001]; dimer (2 * 26100, SDS-PAGE) [Kupke 2002]; enzymic activity lies within the C-terminal domain of Dfp protein [Kupke 2002]
Molecular weight in Escherichia coli: 45000 Da (x * 45000, SDS-PAGE) [Strauss 2001]; 26100 Da (2 * 26100, SDS-PAGE) [Kupke 2002]; 42000 Da (gel filtration) [Kupke 2002]
Crystal structure in Escherichia coli: structure of the C-terminal recombinant fragment of Escherichia coli Dfp protein spanning Ser181 to Arg406 which harbors the structures of the phosphopantothenoylcysteine synthetase, apo-form and the synthetase complexed with CTP, the activated acyl-intermediate, 4'-phosphopantothenoyl-CMP and with the reaction product CMP, sitting drop vapor diffusion [Stanitzek 2004]
Cloning in Escherichia coli: expressed in Escherichia coli Tuner(DE3) cells [Strauss 2001]
Purification in Escherichia coli: ammonium sulfate precipitation, Sephacryl S-200 column chromatography, DEAE-Sepharose column chromatography, hydroxyapatite column chromatography, HiTrap Blue column chromatography, and Superdex 200 gel filtration [Strauss 2001]; partial [Strauss 2001]
Names used in Escherichia coli: CoaBC [Strauss 2001, Balibar 2011]; Dfp [Strauss 2001]; phosphopantothenoylcysteine synthetase [Strauss 2001, Stanitzek 2004]; PPC-S [Strauss 2001]; PPC synthetase (the bifunctional protein Dfp from Escherichia coli harbors the activity of phosphopantothenoylcysteine synthetase and phosphopantothenoylcysteine decarboxylase) [Stanitzek 2004]

Protein in Homo sapiens: studied in [Manoj 2003, Yao 2009b]
Reaction and mechanism in Homo sapiens: CTP + (R)-4'-phosphopantothenate + L-cysteine = CMP + diphosphate + N-[(R)-4'-phosphopantothenoyl]-L-cysteine (ping pong mechanism) [Manoj 2003]; CTP + (R)-4'-phosphopantothenate + L-cysteine = CMP + diphosphate + N-[(R)-4'-phosphopantothenoyl]-L-cysteine (bi uni uni bi ping pong mechanism. 18O from [carboxyl-18O] phosphopantothenate is incorporated into the AMP or CMP produced during PPCS catalysis, consistent with the formation of a phosphopantothenoyl cytidylate or phosphopantothenoyl adenylate intermediate, supporting similar catalytic mechanisms under both CTP and ATP conditions) [Yao 2009b]
Substrates and products in Homo sapiens: ATP + (R)-4'-phosphopantothenate + L-Cys -> (R)-4'-phosphopantothenoyl-L-cysteine + ADP + phosphate [Manoj 2003]; ATP + (R)-4'-phosphopantothenate + L-Cys -> (R)-4'-phosphopantothenoyl-L-cysteine + ADP + phosphate (human enzyme can use both ATP and CTP with similar affinity. Catalysis under CTP conditions displays Michaelis-Menten kinetics) [Yao 2009b]; CTP + (R)-4'-phosphopantothenate + L-Cys -> (R)-4'-phosphopantothenoyl-L-cysteine + CDP + phosphate (human enzyme can use both ATP and CTP with similar affinity. Enzyme shows cooperative binding of ATP, measured as a Hill constant of 1.7) [Yao 2009b]
Inhibitors (-) in Homo sapiens: AMP [Yao 2009b]; ATP [Yao 2009b]; CMP [Yao 2009b]; CTP [Yao 2009b]; GTP [Yao 2009b]; UTP [Yao 2009b]
Ki in Homo sapiens: 0.074 mM for CTP (pH 7.6, 37°C) [Yao 2009b]; 0.372 mM for GTP (pH 7.6, 37°C) [Yao 2009b]; 0.465 mM for ATP (pH 7.6, 37°C) [Yao 2009b]; 0.662 mM for UTP (pH 7.6, 37°C) [Yao 2009b]; 3.7 mM for AMP (pH 7.6, 37°C) [Yao 2009b]; 4.69 mM for CMP (pH 7.6, 37°C) [Yao 2009b]
KM in Homo sapiens: enzyme shows cooperative binding of ATP, measured as a Hill constant of 1.7 [Yao 2009b]; 0.013 mM for (R)-4'-phosphopantothenate (co-substrate ATP, pH 7.6, 37°C) [Yao 2009b]; 0.014 mM for L-Cys (co-substrate ATP, pH 7.6, 37°C) [Yao 2009b]; 0.016 mM for L-Cys (co-substrate CTP, pH 7.6, 37°C) [Yao 2009b]; 0.057 mM for (R)-4'-phosphopantothenate (co-substrate CTP, pH 7.6, 37°C) [Yao 2009b]; 0.265 mM for CTP (pH 7.6, 37°C) [Yao 2009b]; 0.269 mM for ATP (pH 7.6, 37°C) [Yao 2009b]
kcat in Homo sapiens: 0.53 s-1 for CTP (pH 7.6, 37°C) [Yao 2009b]; 0.56 s-1 for ATP (pH 7.6, 37°C) [Yao 2009b]
Subunits in Homo sapiens: dimer (two identical subunits, crystallization data) [Manoj 2003]
Cloning in Homo sapiens: expression in Escherichia coli [Yao 2009b]

Protein in Rattus norvegicus: studied in [Brown 1959, Abiko 1976, Abiko 1968, Abiko 1967]
Substrates and products in Rattus norvegicus: ATP + (R)-4'-phosphopantothenate + 2-aminoethanethiol disulfide -> ? [Brown 1959, Abiko 1976]; ATP + (R)-4'-phosphopantothenate + 2-methylcysteine -> N-(phosphopantothenyl)-alpha-methylcysteine + ADP + phosphate [Brown 1959, Abiko 1976]; ATP + (R)-4'-phosphopantothenate + beta-mercaptoethylamine -> phosphopantetheine + ADP + phosphate [Brown 1959, Abiko 1976]; ATP + (R)-4'-phosphopantothenate + L-Cys -> (R)-4'-phosphopantothenoyl-L-cysteine + ADP + phosphate [Brown 1959, Abiko 1976, Abiko 1968, Abiko 1967]
Metals and ions in Rattus norvegicus: Mg2+ (required) [Abiko 1976, Abiko 1967]
Inhibitors (-) in Rattus norvegicus: EDTA [Abiko 1976, Abiko 1967]; KCl [Abiko 1976]; NaCl [Abiko 1976]; phosphate [Abiko 1976]; phosphate (at 10 mM) [Abiko 1967]
KM in Rattus norvegicus: 0.071-0.083 mM for 4'-phosphopantothenate (37°C, pH 7.5) [Abiko 1976, Abiko 1967]
Source tissue in Rattus norvegicus: kidney [Brown 1959]; liver [Brown 1959, Abiko 1976, Abiko 1968, Abiko 1967]
Molecular weight in Rattus norvegicus: 37000 Da [Abiko 1976]
pH optimum in Rattus norvegicus: 7.5 [Abiko 1976, Abiko 1967]

Protein in Methanocaldococcus jannaschii: coaBC (Q58323) [Kupke 2006]
Natural substrates and products in Methanocaldococcus jannaschii: CTP + (R)-4'-phosphopantothenate + L-cysteine -> CMP + diphosphate + N-[(R)-4'-phosphopantothenoyl]-L-cysteine [Kupke 2006]
Substrates and products in Methanocaldococcus jannaschii: CTP + (R)-4'-phosphopantothenate + L-cysteine -> CMP + diphosphate + N-[(R)-4'-phosphopantothenoyl]-L-cysteine (detection of the 4'-phosphopantothenoyl-CMP intermediate) [Kupke 2006]
Cofactors in Methanocaldococcus jannaschii: CTP [Kupke 2006]
Variants in Methanocaldococcus jannaschii: K310Q (very low activity) [Kupke 2006]; K310Q (the mutant has very low activity) [Kupke 2006]; N217H (mutant enzyme has residual activity) [Kupke 2006]; N217H (the mutant has only residual enzyme activity) [Kupke 2006]
Cloning in Methanocaldococcus jannaschii: expressed in Escherichia coli M15 (pREP4) cells [Kupke 2006]; overexpression in Escherichia coli [Kupke 2006]
Purification in Methanocaldococcus jannaschii: Ni-NTA resin column chromatography [Kupke 2006]; purified as His tag protein [Kupke 2006]
Names used in Methanocaldococcus jannaschii: CoaB [Kupke 2006]; Dfp [Kupke 2006]; phosphopantothenate-cysteine ligase [Kupke 2006]; PPCS [Kupke 2006]

Protein in Enterococcus faecalis: studied in [Yao 2009a]
Reaction and mechanism in Enterococcus faecalis: CTP + (R)-4'-phosphopantothenate + L-cysteine = CMP + diphosphate + N-[(R)-4'-phosphopantothenoyl]-L-cysteine (bi uni uni bi ping pong mechanism, with the nucleotide CTP binding first and CMP released last) [Yao 2009a]
Substrates and products in Enterococcus faecalis: ATP + (R)-4'-phosphopantothenate + L-Cys -> (R)-4'-phosphopantothenoyl-L-cysteine + ADP + phosphate (8% of the activity with CTP) [Yao 2009a]; CTP + (R)-4'-phosphopantothenate + L-Cys -> (R)-4'-phosphopantothenoyl-L-cysteine + CDP + phosphate [Yao 2009a]
Inhibitors (-) in Enterococcus faecalis: CMP (competitive to CTP, mixed type to (R)-4'-phosphopantothenate, uncompetitive to L-Cys) [Yao 2009a]; L-Cys [Yao 2009a]
Ki in Enterococcus faecalis: 0.766 mM for L-Cys (substrate CTP, pH 7.6, 37°C) [Yao 2009a]
KM in Enterococcus faecalis: 0.017 mM for (R)-4'-phosphopantothenate (pH 7.6, 37°C) [Yao 2009a]; 0.086 mM for L-Cys (pH 7.6, 37°C) [Yao 2009a]; 0.156 mM for CTP (pH 7.6, 37°C) [Yao 2009a]
kcat in Enterococcus faecalis: 2.9 s-1 for CTP (pH 7.6, 37°C) [Yao 2009a]
Subunits in Enterococcus faecalis: dimer (2 * 28415, ESI-MS) [Yao 2009a]
Molecular weight in Enterococcus faecalis: 28415 Da (2 * 28415, ESI-MS) [Yao 2009a]; 60000 Da (gel filtration) [Yao 2009a]
Cloning in Enterococcus faecalis: expression in Escherichia coli [Yao 2009a]
Purification in Enterococcus faecalis: recombinant enzyme [Yao 2009a]

Protein in Drosophila melanogaster: studied in [Bosveld 2008]
Natural substrates and products in Drosophila melanogaster: CTP + (R)-4'-phosphopantothenate + L-cysteine -> CMP + diphosphate + N-[(R)-4'-phosphopantothenoyl]-L-cysteine (the enzyme is required for various processes that occur during oogenesis including chorion patterning, e.g. for F-actin remodeling during cytoplasmic dumping, overview) [Bosveld 2008]
Substrates and products in Drosophila melanogaster: CTP + (R)-4'-phosphopantothenate + L-cysteine -> CMP + diphosphate + N-[(R)-4'-phosphopantothenoyl]-L-cysteine [Bosveld 2008]
Source tissue in Drosophila melanogaster: oocyte [Bosveld 2008]; ovary [Bosveld 2008]
Variants in Drosophila melanogaster: mutation in dPPCS impair female fecundity and fertility, and disrupts the organization of the somatic and germ line cells, affects F-actin organization and results in abnormal PtdIns(4,5)P2 localization. Improper cell organization coincides with aberrant localization of the membrane molecules Gurken (Grk) and Notch, whose activities are required for specification of the follicle cells that pattern the eggshell. Mutations in dPPCS also induce alterations in scutellar patterning and cause wing vein abnormalities, phenotype, detailed overview [Bosveld 2008]
Names used in Drosophila melanogaster: phosphopantothenoylcysteine synthetase [Bosveld 2008]; PPCS [Bosveld 2008]

Protein in Morganella morganii: studied in [Brown 1959]
Substrates and products in Morganella morganii: ATP + (R)-4'-phosphopantothenate + 2-aminoethanethiol disulfide -> ? (10% of activity compared to L-Cys) [Brown 1959]; ATP + (R)-4'-phosphopantothenate + 2-methylcysteine -> N-(phosphopantothenyl)-alpha-methylcysteine + ADP + phosphate (10% of the activity compared to L-cysteine) [Brown 1959]; ATP + (R)-4'-phosphopantothenate + beta-mercaptoethylamine -> phosphopantetheine + ADP + phosphate (25% of activity compared to L-Cys) [Brown 1959]; ATP + (R)-4'-phosphopantothenate + cystine -> (R)-4'-phosphopantothenoyl-L-cystine + ADP + phosphate (5% of activity compared to L-Cys) [Brown 1959]; CTP + (R)-4'-phosphopantothenate + L-Cys -> (R)-4'-phosphopantothenoyl-L-cysteine + CDP + phosphate (CTP specifically required) [Brown 1959]

Protein in Mammalia: studied in [Brown 1959]
Substrates and products in Mammalia: ATP + (R)-4'-phosphopantothenate + L-Cys -> (R)-4'-phosphopantothenoyl-L-cysteine + ADP + phosphate (mammalian enzyme differs from the bacterial enzyme in that it can use any of the other nucleotide triphosphates equally as well as CTP) [Brown 1959]; CTP + (R)-4'-phosphopantothenate + L-Cys -> (R)-4'-phosphopantothenoyl-L-cysteine + CDP + phosphate (CTP specifically required) [Brown 1959]

Protein in Micrococcus luteus: studied in [Nishimura 1983]
Natural substrates and products in Micrococcus luteus: CTP + (R)-4'-phosphopantothenate + L-Cys -> ? (Brown´s pathway of CoA synthesis) [Nishimura 1983]
Substrates and products in Micrococcus luteus: CTP + (R)-4'-phosphopantothenate + L-Cys -> (R)-4'-phosphopantothenoyl-L-cysteine + CDP + phosphate [Nishimura 1983]

Protein in Methanocaldococcus jannaschii DSM 2661: coaBC (Q58323) [Kupke 2006]
Natural substrates and products in Methanocaldococcus jannaschii DSM 2661: CTP + (R)-4'-phosphopantothenate + L-cysteine -> CMP + diphosphate + N-[(R)-4'-phosphopantothenoyl]-L-cysteine [Kupke 2006]
Substrates and products in Methanocaldococcus jannaschii DSM 2661: CTP + (R)-4'-phosphopantothenate + L-cysteine -> CMP + diphosphate + N-[(R)-4'-phosphopantothenoyl]-L-cysteine (detection of the 4'-phosphopantothenoyl-CMP intermediate) [Kupke 2006]

Protein in Pseudomonas aeruginosa: single gene coaBC encoding a bifunctional protein catalyzing two consecutive steps in the CoA pathway converting 4-phosphopantothenate to 4-phosphopantetheine [Balibar 2011]
Function in Pseudomonas aeruginosa: physiological function (gene coaBC is essential. Contrary to Escherichia coli, Pseudomonas aeruginosa cannot metabolize pantethine to bypass the requirement for coaBC) [Balibar 2011]
Names used in Pseudomonas aeruginosa: CoaBC [Balibar 2011]

Protein in Bacteria: studied in [Brown 1959]
Substrates and products in Bacteria: CTP + (R)-4'-phosphopantothenate + L-Cys -> (R)-4'-phosphopantothenoyl-L-cysteine + CDP + phosphate (mammalian enzyme differs from the bacterial enzyme in that it can use any of the other nucleotide triphosphates equally as well as CTP) [Brown 1959]

Protein in Anas platyrhynchos: studied in [Brohn 1975]
Source tissue in Anas platyrhynchos: erythrocyte (normal and infected with Plasmodium lophurae) [Brohn 1975]

Protein in Corynebacterium ammoniagenes: studied in [Shimizu 1979, Shimizu 1978]
Substrates and products in Corynebacterium ammoniagenes: CTP + (R)-4'-phosphopantothenate + L-Cys -> (R)-4'-phosphopantothenoyl-L-cysteine + CDP + phosphate [Shimizu 1979, Shimizu 1978]

Protein in no activity in Lactobacillus arabinosus / no activity in Lactobacillus helveticus / no activity in Saccharomyces cerevisiae: studied in [Brown 1959]

References:
[Brown 1959] Brown, G.M. The metabolism of pantothenic acid (1959), J. Biol. Chem., 234, 370-378.
[Brohn 1975] Brohn, F.H.; Trager, W. Coenzyme A requirement of malaria parasites: enzymes of coenzyme A biosynthesis in normal duck erythrocytes and erythrocytes infected with Plasmodium lophurae (1975), Proc. Natl. Acad. Sci. USA, 72, 2456-2458.
[Nishimura 1983] Nishimura, N.; Kakimoto, T.; Chibata, I. Mechanism of coenzyme A biosynthesis by Sarcina lutea (1983), J. Ferment. Technol., 61, 95-99.
[Shimizu 1979] Shimizu, S.; Tani, Y.; Ogata, K. Synthesis of coenzyme A and its biosynthetic intermediates by microbial processes (1979), Methods Enzymol., 62, 236-245.
[Abiko 1976] Abiko, Y. Pantothenic acid and coenzyme A: phosphopantothenoylcysteine synthetase from rat liver (pantothenate 4¦-phosphate: L-cysteine ligase, EC 6.3.2.5) (1976), Methods Enzymol., 18A, 350-354.
[Abiko 1968] Abiko, Y.; Tomikawa, M.; Shimizu, M. Further studies on phosphopantothenoylcysteine synthetase (1968), J. Biochem., 64, 115-117.
[Abiko 1967] Abiko, Y. Investigation on pantothenic acid and its related compounds (1967), J. Biochem., 61, 290-299.
[Shimizu 1978] Shimizu, S.; Morioka, H.; Tani, Y.; Ogata, K. A microbial synthesis of pantothenylalcohol 4¦-phosphate (1978), Agric. Biol. Chem., 42, 889-890.
[Kupke 2004] Kupke, T. Active-site residues and amino acid specificity of the bacterial 4'-phosphopantothenoylcysteine synthetase CoaB (2004), Eur. J. Biochem., 271, 163-172.
[Manoj 2003] Manoj, N.; Strauss, E.; Begley, T.P.; Ealick, S.E. Structure of human phosphopantothenoylcysteine synthetase at 2.3 A resolution (2003), Structure, 11, 927-936.
[Strauss 2001] Strauss, E.; Kinsland, C.; Ge, Y.; McLafferty, F.W.; Begley, T.P. Phosphopantothenoylcysteine synthetase from Escherichia coli. Identification and characterization of the last unidentified coenzyme A biosynthetic enzyme in bacteria (2001), J. Biol. Chem., 276, 13513-13516.
[Kupke 2002] Kupke, T. Molecular Characterization of the 4'-Phosphopantothenoylcysteine Synthetase Domain of Bacterial Dfp Flavoproteins (2002), J. Biol. Chem., 277, 36137-36145.
[Stanitzek 2004] Stanitzek, S.; Augustin, M.A.; Huber, R.; Kupke, T.; Steinbacher, S. Structural basis of CTP-dependent peptide bond formation in coenzyme A biosynthesis catalyzed by Escherichia coli PPC synthetase (2004), Structure, 12, 1977-1988.
[Kupke 2006] Kupke, T.; Schwarz, W. 4-Phosphopantetheine biosynthesis in archaea (2006), J. Biol. Chem., 281, 5435-5444.
[Bosveld 2008] Bosveld, F.; Rana, A.; Lemstra, W.; Kampinga, H.H.; Sibon, O.C. Drosophila phosphopantothenoylcysteine synthetase is required for tissue morphogenesis during oogenesis (2008), BMC Res. Notes, 1, 75.
[Yao 2009a] Yao, J.; Patrone, J.D.; Dotson, G.D. Characterization and kinetics of phosphopantothenoylcysteine synthetase from Enterococcus faecalis (2009), Biochemistry, 48, 2799-2806.
[Yao 2009b] Yao, J.; Dotson, G.D. Kinetic characterization of human phosphopantothenoylcysteine synthetase (2009), Biochim. Biophys. Acta, 1794, 1743-1750.
[Balibar 2011] Balibar, C.J.; Hollis-Symynkywicz, M.F.; Tao, J. Pantethine rescues phosphopantothenoylcysteine synthetase and phosphopantothenoylcysteine decarboxylase deficiency in Escherichia coli but not in Pseudomonas aeruginosa (2011), J. Bacteriol., 193, 3304-3312.